# Chemokine: CX3C
Organism: Homo sapiens
Source: ICELLNET v2

Ligand -> receptor pairs (+ joins subunits):
- CX3CL1 -> CX3CR1 (PMID 22633458)
- JAML -> CXADR (PMID 15800062)

Ligand-side genes: CX3CL1 (Fractalkine); JAML (Junctional adhesion molecule-like)
Receptor genes: CX3CR1 (CX3C chemokine receptor 1); CXADR (Coxsackievirus and adenovirus receptor)